# ACVR1
Organism: Homo sapiens
Protein name: Activin receptor type-1

Ligands in cell-cell communication lists:
BMP2 (Bone morphogenetic protein 2): listed by Baccin 2019 (via LIANA), CellCall (via LIANA), CellTalkDB, ConnectomeDB2025, EMBRACE (via LIANA), Guide to Pharmacology (via LIANA), LIANA consensus, LRdb, NicheNet v1, NicheNet v2, OmniPath ligrecextra, Pavlicev 2017, Ramilowski 2015, Raredon 2019, iTALK; literature supported; stimulation; BMP; PMID 28977600, 8006002
BMP6 (Bone morphogenetic protein 6): listed by Baccin 2019 (via LIANA), CellCall (via LIANA), CellTalkDB, ConnectomeDB2025, EMBRACE (via LIANA), Guide to Pharmacology (via LIANA), LRdb, NicheNet v1, NicheNet v2, OmniPath ligrecextra, Pavlicev 2017, Ramilowski 2015, Raredon 2019, connectomeDB2020, iTALK; secreted ligand; inferred from the human pair; literature supported; stimulation; BMP; PMID 12297674, 10504300
INHBB (Inhibin beta B chain): listed by Baccin 2019 (via LIANA), CellCall (via LIANA), CellTalkDB, ConnectomeDB2025, EMBRACE (via LIANA), Kirouac 2010 (via LIANA), LRdb, NicheNet v1, NicheNet v2, OmniPath ligrecextra, Pavlicev 2017, Qiao 2014, Ramilowski 2015, connectomeDB2020, iTALK; secreted ligand; literature supported; stimulation; PMID 11266516, 32515349
BMP7 (Bone morphogenetic protein 7): listed by Baccin 2019 (via LIANA), CellTalkDB, ConnectomeDB2025, EMBRACE (via LIANA), Guide to Pharmacology (via LIANA), LRdb, NicheNet v1, NicheNet v2, OmniPath ligrecextra, Pavlicev 2017, Qiao 2014, Ramilowski 2015, connectomeDB2020, iTALK; secreted ligand; literature supported; stimulation; PMID 31619522, 12297674, 8006002, 11282024, 32897189, 33827919, 9748228, 18070108, 16189514
INHBA (Inhibin beta A chain): listed by CellTalkDB, ConnectomeDB2025, EMBRACE (via LIANA), Kirouac 2010 (via LIANA), LRdb, NicheNet v1, NicheNet v2, OmniPath ligrecextra, Pavlicev 2017, Ramilowski 2015, Raredon 2019, connectomeDB2020, iTALK; secreted ligand; literature supported; stimulation; TGFB; PMID 11266516, 32515349, 16189514
GDF2 (Growth/differentiation factor 2): listed by Baccin 2019 (via LIANA), CellTalkDB, Cellinker (via LIANA), ConnectomeDB2025, Guide to Pharmacology (via LIANA), LIANA consensus, LRdb, NicheNet v2, OmniPath ligrecextra, Ramilowski 2015, connectomeDB2020, iTALK; secreted ligand; literature supported; stimulation; PMID 19996292, 17311849, 27252362
GDF5 (Growth/differentiation factor 5): listed by Baccin 2019 (via LIANA), CellTalkDB, EMBRACE (via LIANA), LIANA consensus, LRdb, NicheNet v1, NicheNet v2, OmniPath ligrecextra, Qiao 2014, Ramilowski 2015, connectomeDB2020, iTALK; secreted ligand; literature supported; predicted; PMID 8702914
INHBC (Inhibin beta C chain): listed by Baccin 2019 (via LIANA), CellTalkDB, EMBRACE (via LIANA), LIANA consensus, LRdb, NicheNet v1, NicheNet v2, OmniPath ligrecextra, Pavlicev 2017, Qiao 2014, Ramilowski 2015, iTALK; literature supported; stimulation; PMID 26198319, 32196115, 12651901
AMH (Anti-Muellerian hormone): listed by Baccin 2019 (via LIANA), CellTalkDB, EMBRACE (via LIANA), Guide to Pharmacology (via LIANA), LRdb, NicheNet v1, NicheNet v2, OmniPath ligrecextra, Ramilowski 2015, connectomeDB2020, iTALK; secreted ligand; literature supported; stimulation; PMID 14656470
INHA (Inhibin alpha chain): listed by CellTalkDB, EMBRACE (via LIANA), Kirouac 2010 (via LIANA), LIANA consensus, LRdb, NicheNet v1, NicheNet v2, OmniPath ligrecextra, Pavlicev 2017, Ramilowski 2015, iTALK; putative; PMID 32196115, 29747587
BMP4 (Bone morphogenetic protein 4): listed by Baccin 2019 (via LIANA), ConnectomeDB2025, EMBRACE (via LIANA), Guide to Pharmacology (via LIANA), NicheNet v1, NicheNet v2, OmniPath ligrecextra, Pavlicev 2017, Ramilowski 2015, iTALK; putative; stimulation; PMID 21102460, 20959140
TGFB2 (Transforming growth factor beta-2 proprotein): listed by Baccin 2019 (via LIANA), CellTalkDB, ConnectomeDB2025, EMBRACE (via LIANA), LRdb, NicheNet v2, OmniPath ligrecextra, Ramilowski 2015, connectomeDB2020, iTALK; secreted ligand; putative; growth factor; PMID 32196115, 21102460
BMP10 (Bone morphogenetic protein 10): listed by Cellinker (via LIANA), EMBRACE (via LIANA), Guide to Pharmacology (via LIANA), NicheNet v1, NicheNet v2, OmniPath ligrecextra, Pavlicev 2017, Ramilowski 2015, iTALK; putative; stimulation; PMID 31127068, 27252362, 30246252, 30246251
BMP5 (Bone morphogenetic protein 5): listed by EMBRACE (via LIANA), Guide to Pharmacology (via LIANA), NicheNet v1, NicheNet v2, OmniPath ligrecextra, Pavlicev 2017, Ramilowski 2015, iTALK; putative; stimulation
BMP15 (Bone morphogenetic protein 15): listed by ConnectomeDB2025, NicheNet v1, NicheNet v2, OmniPath ligrecextra, Pavlicev 2017, Ramilowski 2015, iTALK; putative; PMID 12419820
BMP3 (Bone morphogenetic protein 3): listed by EMBRACE (via LIANA), NicheNet v1, NicheNet v2, OmniPath ligrecextra, Pavlicev 2017, Ramilowski 2015, iTALK; putative
BMP8B (Bone morphogenetic protein 8B): listed by Guide to Pharmacology (via LIANA), NicheNet v1, NicheNet v2, OmniPath ligrecextra, Pavlicev 2017, Ramilowski 2015, iTALK; putative; stimulation; PMID 23331499, 10504300
INHBE (Inhibin beta E chain): listed by ConnectomeDB2025, EMBRACE (via LIANA), NicheNet v1, NicheNet v2, OmniPath ligrecextra, Ramilowski 2015, iTALK; putative; stimulation; PMID 8006002
BMP8A (Bone morphogenetic protein 8A): listed by Guide to Pharmacology (via LIANA), NicheNet v2, OmniPath ligrecextra; stimulation
GDF1 (Embryonic growth/differentiation factor 1): listed by LIANA consensus, NicheNet v2, connectomeDB2020; secreted ligand; PMID 28955827
UBA52 (Ubiquitin-ribosomal protein eL40 fusion protein): listed by LRdb, OmniPath ligrecextra, iTALK; PMID 15761153
Adenosine triphosphate: listed by MetaLinksDB; metabolite binding; score 800
Citric acid: listed by MetaLinksDB; metabolite binding; score 800
GDF10 (Growth/differentiation factor 10): listed by ConnectomeDB2025; inferred from the human pair; PMID 22155034
Glycerol: listed by MetaLinksDB; metabolite binding; score 800
Polyethylene glycol: listed by MetaLinksDB; metabolite binding; score 800
Sulfate: listed by MetaLinksDB; metabolite binding; score 800
TGFB1 (Transforming growth factor beta-1 proprotein): listed by ConnectomeDB2025; PMID 29376829
TGFB3 (Transforming growth factor beta-3 proprotein): listed by ConnectomeDB2025; PMID 29376829